RHEA:18905: phosphonoacetaldehyde hydrolase

Enzyme classification: EC 3.11.1.1, phosphonoacetaldehyde hydrolase
Equation: phosphonoacetaldehyde + H2O = acetaldehyde + phosphate + H(+)
Left side:
- phosphonoacetaldehyde [phosphonoacetaldehyde(1−)]: CHEBI:58383; formula C2H4O4P, charge -1; SMILES O=CCP(=O)([O-])O
- H2O [water]: CHEBI:15377; formula H2O, charge 0; SMILES O
Right side:
- acetaldehyde: CHEBI:15343; formula C2H4O, charge 0; SMILES CC=O
- phosphate [hydrogenphosphate]: CHEBI:43474; formula HO4P, charge -2; SMILES O=P([O-])([O-])O
- H(+) [hydron]: CHEBI:15378; formula H, charge 1; SMILES [H+]
Reaction SMILES (left to right): [H]C(=O)CP(=O)([O-])O.[H]O[H]>>[H]C(C)=O.O=P([O-])([O-])O.[H+]
Status: approved, chemically balanced.
Gene Ontology function: GO:0050194 phosphonoacetaldehyde hydrolase activity
Cross-references: M-CSA M0181; MetaCyc PHOSPHONOACETALDEHYDE-HYDROLASE-RXN; KEGG R00747

Enzymes curated in Swiss-Prot (67 proteins, 67 organisms):
- Aeromonas hydrophila subsp. hydrophila (strain ATCC 7966 / DSM 30187 / BCRC 13018 / CCUG 14551 / JCM 1027 / KCTC 2358 / NCIMB 9240 / NCTC 8049): phnX, Phosphonoacetaldehyde hydrolase (A0KJM0; by sequence model)
- Aliivibrio salmonicida (strain LFI1238) (Vibrio salmonicida (strain LFI1238)): phnX, Phosphonoacetaldehyde hydrolase (B6ES82; by sequence model)
- Bacillus anthracis: phnX, Phosphonoacetaldehyde hydrolase (Q81TE1; by sequence model)
- Bacillus cereus: phnX, Phosphonoacetaldehyde hydrolase (O31156)
- Bacillus cereus (strain AH187): phnX, Phosphonoacetaldehyde hydrolase (B7HK47; by sequence model)
- Bacillus cereus (strain AH820): phnX, Phosphonoacetaldehyde hydrolase (B7JFQ8; by sequence model)
- Bacillus cereus (strain ATCC 10987 / NRS 248): phnX, Phosphonoacetaldehyde hydrolase (Q73BH9; by sequence model)
- Bacillus cereus (strain ATCC 14579 / DSM 31 / CCUG 7414 / JCM 2152 / NBRC 15305 / NCIMB 9373 / NCTC 2599 / NRRL B-3711): phnX, Phosphonoacetaldehyde hydrolase (Q81G82; by sequence model)
- Bacillus cereus (strain B4264): phnX, Phosphonoacetaldehyde hydrolase (B7HH80; by sequence model)
- Bacillus cereus (strain G9842): phnX, Phosphonoacetaldehyde hydrolase (B7IN18; by sequence model)
- Bacillus cereus (strain Q1): phnX, Phosphonoacetaldehyde hydrolase (B9IUR5; by sequence model)
- Bacillus cereus (strain ZK / E33L): phnX, Phosphonoacetaldehyde hydrolase (Q63E46; by sequence model)
- Bacillus cytotoxicus (strain DSM 22905 / CIP 110041 / 391-98 / NVH 391-98): phnX, Phosphonoacetaldehyde hydrolase (A7GML9; by sequence model)
- Bacillus mycoides (strain KBAB4) (Bacillus weihenstephanensis): phnX, Phosphonoacetaldehyde hydrolase (A9VKQ2; by sequence model)
- Bacillus thuringiensis (strain Al Hakam): phnX, Phosphonoacetaldehyde hydrolase (A0RBE8; by sequence model)
- Bacillus thuringiensis subsp. konkukian (strain 97-27): phnX, Phosphonoacetaldehyde hydrolase (Q6HLM1; by sequence model)
- Bacteroides fragilis (strain ATCC 25285 / DSM 2151 / CCUG 4856 / JCM 11019 / LMG 10263 / NCTC 9343 / Onslow / VPI 2553 / EN-2): phnX, Phosphonoacetaldehyde hydrolase (Q5L9P9; by sequence model)
- Bacteroides fragilis (strain YCH46): phnX, Phosphonoacetaldehyde hydrolase (Q64PZ2; by sequence model)
- Bordetella avium (strain 197N): phnX, Phosphonoacetaldehyde hydrolase (Q2L1W2; by sequence model)
- Bordetella bronchiseptica (strain ATCC BAA-588 / NCTC 13252 / RB50) (Alcaligenes bronchisepticus): phnX, Phosphonoacetaldehyde hydrolase (Q7WL48; by sequence model)
- Bordetella parapertussis (strain 12822 / ATCC BAA-587 / NCTC 13253): phnX, Phosphonoacetaldehyde hydrolase (Q7W7R1; by sequence model)
- Bordetella pertussis (strain Tohama I / ATCC BAA-589 / NCTC 13251): phnX, Phosphonoacetaldehyde hydrolase (Q7VWH8; by sequence model)
- Clostridioides difficile (strain 630) (Peptoclostridium difficile): phnXW, Bifunctional phosphonoacetaldehyde hydrolase/aminoethylphosphonate transaminase (Q183T0)
- Hahella chejuensis (strain KCTC 2396): phnX, Phosphonoacetaldehyde hydrolase (Q2SHM4; by sequence model)
- Klebsiella pneumoniae subsp. pneumoniae (strain ATCC 700721 / MGH 78578): phnX, Phosphonoacetaldehyde hydrolase (A6TFW3; by sequence model)
- Lactiplantibacillus plantarum (strain ATCC BAA-793 / NCIMB 8826 / WCFS1) (Lactobacillus plantarum): phnX, Phosphonoacetaldehyde hydrolase (Q88YN8; by sequence model)
- Latilactobacillus sakei subsp. sakei (strain 23K) (Lactobacillus sakei subsp. sakei): phnX, Phosphonoacetaldehyde hydrolase (Q38V12; by sequence model)
- Lysinibacillus sphaericus (strain C3-41): phnX, Phosphonoacetaldehyde hydrolase (B1HPR7; by sequence model)
- Nitratidesulfovibrio vulgaris (strain DSM 19637 / Miyazaki F) (Desulfovibrio vulgaris): phnX, Phosphonoacetaldehyde hydrolase (B8DKP2; by sequence model)
- Parabacteroides distasonis (strain ATCC 8503 / DSM 20701 / CIP 104284 / JCM 5825 / NCTC 11152): phnX, Phosphonoacetaldehyde hydrolase (A6LFV1; by sequence model)
- Paraburkholderia phytofirmans (strain DSM 17436 / LMG 22146 / PsJN) (Burkholderia phytofirmans): phnX, Phosphonoacetaldehyde hydrolase (B2T4N1; by sequence model)
- Paraburkholderia xenovorans (strain LB400): phnX, Phosphonoacetaldehyde hydrolase (Q13YI8; by sequence model)
- Pseudomonas aeruginosa (strain ATCC 15692 / DSM 22644 / CIP 104116 / JCM 14847 / LMG 12228 / 1C / PRS 101 / PAO1): phnX, Phosphonoacetaldehyde hydrolase (Q9I433; by sequence model)
- Pseudomonas aeruginosa (strain LESB58): phnX, Phosphonoacetaldehyde hydrolase (B7UVR5; by sequence model)
- Pseudomonas aeruginosa (strain UCBPP-PA14): phnX, Phosphonoacetaldehyde hydrolase (Q02JF2; by sequence model)
- Pseudomonas entomophila (strain DSM 28517 / CCUG 61470 / CECT 7985 / L48): phnX, Phosphonoacetaldehyde hydrolase (Q1I7T9; by sequence model)
- Pseudomonas fluorescens (strain ATCC BAA-477 / NRRL B-23932 / Pf-5): phnX, Phosphonoacetaldehyde hydrolase (Q4K9L7; by sequence model)
- Pseudomonas fluorescens (strain Pf0-1): phnX, Phosphonoacetaldehyde hydrolase (Q3K9Y2; by sequence model)
- Pseudomonas fluorescens (strain SBW25): phnX, Phosphonoacetaldehyde hydrolase (C3JYI3; by sequence model)
- Pseudomonas paraeruginosa (strain DSM 24068 / PA7) (Pseudomonas aeruginosa (strain PA7)): phnX, Phosphonoacetaldehyde hydrolase (A6V8P9; by sequence model)
- Pseudomonas putida (Arthrobacter siderocapsulatus): phnX, Phosphonoacetaldehyde hydrolase (Q8RSQ3; by sequence model)
- Pseudomonas putida (strain ATCC 47054 / DSM 6125 / CFBP 8728 / NCIMB 11950 / KT2440): phnX, Phosphonoacetaldehyde hydrolase (Q88KT1; by sequence model)
- Pseudomonas putida (strain ATCC 700007 / DSM 6899 / JCM 31910 / BCRC 17059 / LMG 24140 / F1): phnX, Phosphonoacetaldehyde hydrolase (A5W696; by sequence model)
- Pseudomonas putida (strain W619): phnX, Phosphonoacetaldehyde hydrolase (B1JBM6; by sequence model)
- Psychromonas ingrahamii (strain DSM 17664 / CCUG 51855 / 37): phnX, Phosphonoacetaldehyde hydrolase (A1SY91; by sequence model)
- Salmonella agona (strain SL483): phnX, Phosphonoacetaldehyde hydrolase (B5EXH2; by sequence model)
- Salmonella choleraesuis (strain SC-B67): phnX, Phosphonoacetaldehyde hydrolase (Q57SD2; by sequence model)
- Salmonella dublin (strain CT_02021853): phnX, Phosphonoacetaldehyde hydrolase (B5FKT7; by sequence model)
- Salmonella enteritidis PT4 (strain P125109): phnX, Phosphonoacetaldehyde hydrolase (B5QTI0; by sequence model)
- Salmonella gallinarum (strain 287/91 / NCTC 13346): phnX, Phosphonoacetaldehyde hydrolase (B5R6T3; by sequence model)
- Salmonella heidelberg (strain SL476): phnX, Phosphonoacetaldehyde hydrolase (B4T9C7; by sequence model)
- Salmonella newport (strain SL254): phnX, Phosphonoacetaldehyde hydrolase (B4SWS4; by sequence model)
- Salmonella paratyphi A (strain AKU_12601): phnX, Phosphonoacetaldehyde hydrolase (B5BDA0; by sequence model)
- Salmonella paratyphi A (strain ATCC 9150 / SARB42): phnX, Phosphonoacetaldehyde hydrolase (Q5PFR1; by sequence model)
- Salmonella paratyphi B (strain ATCC BAA-1250 / SPB7): phnX, Phosphonoacetaldehyde hydrolase (A9MWZ8; by sequence model)
- Salmonella paratyphi C (strain RKS4594): phnX, Phosphonoacetaldehyde hydrolase (C0Q7V6; by sequence model)
- Salmonella schwarzengrund (strain CVM19633): phnX, Phosphonoacetaldehyde hydrolase (B4TMB2; by sequence model)
- Salmonella typhi: phnX, Phosphonoacetaldehyde hydrolase (Q8Z8W5; by sequence model)
- Salmonella typhimurium (strain LT2 / SGSC1412 / ATCC 700720): phnX, Phosphonoacetaldehyde hydrolase (Q7ZAP3)
- Syntrophobacter fumaroxidans (strain DSM 10017 / MPOB): phnX, Phosphonoacetaldehyde hydrolase (A0LMC1; by sequence model)
- Vibrio campbellii (strain ATCC BAA-1116): phnX, Phosphonoacetaldehyde hydrolase (A7N333; by sequence model)
- Vibrio cholerae serotype O1 (strain ATCC 39315 / El Tor Inaba N16961): phnX, Phosphonoacetaldehyde hydrolase (Q9KLY5; by sequence model)
- Vibrio cholerae serotype O1 (strain ATCC 39541 / Classical Ogawa 395 / O395): phnX, Phosphonoacetaldehyde hydrolase (A5F051; by sequence model)
- Vibrio cholerae serotype O1 (strain M66-2): phnX, Phosphonoacetaldehyde hydrolase (C3LVM1; by sequence model)
- Vibrio parahaemolyticus serotype O3:K6 (strain RIMD 2210633): phnX, Phosphonoacetaldehyde hydrolase (Q87JL6; by sequence model)
- Vibrio vulnificus (strain CMCP6): phnX, Phosphonoacetaldehyde hydrolase (Q8D3M6; by sequence model)
- Vibrio vulnificus (strain YJ016): phnX, Phosphonoacetaldehyde hydrolase (Q7MF46; by sequence model)

Literature: PMID:14670958, PMID:9649311, PMID:15005616, PMID:3132206, PMID:15109258
